3-Hexenal (cpd15026) in ModelSEED biochemistry

formula C6H10O, charge 0, mass 98.0; SMILES CC/C=C\CC=O; InChIKey GXANMBISFKBPEX-ARJAWSKDSA-N

Synonyms: (3Z)-Hexenal; (3Z)-hex-3-enal; (3Z)-hexenal; (Z)-3-hexanal; (Z)-3-hexenal; cis-3-hexenal

KEGG C16310; MetaCyc CIS-3-HEXENAL

Formed in:
- 13(S)-HPOT => 3-Hexenal + 12-Oxo-9(Z)-dodecenoic acid (rxn07660, EC 4.2.1.M17, 4.2.1.M19)
- NAD + 3-Hexenol <=> NADH + H+ + 3-Hexenal (rxn19090)
- 3-Hexenol => 2 H+ + 3-Hexenal (rxn30783)
- NADP + hexanol <=> NADPH + 3 H+ + 3-Hexenal (rxn35744, EC 1.1.1.71)
- NAD + hexanol <=> NADH + 3 H+ + 3-Hexenal (rxn35745, EC 1.1.1.71)
- NADP + trans-2-hexenol <=> NADPH + H+ + 3-Hexenal (rxn35746, EC 1.1.1.71)
- NAD + trans-2-hexenol <=> NADH + H+ + 3-Hexenal (rxn35747, EC 1.1.1.71)
Consumed in:
- NADPH + H+ + 3-Hexenal <=> NADP + 3-Hexenol (rxn19089, EC 1.1.1.-)
- 3-Hexenal <=> Leaf aldehyde (rxn23668)
- H2O + NADP + 3-Hexenal => NADPH + Hexanoate (rxn36396, EC 1.2.1.5)
- H2O + NAD + 3-Hexenal => NADH + Hexanoate (rxn36397, EC 1.2.1.5)